MNXR204133: reaction in the MetaNetX namespace

Reaction: Adenosyl cobyrinate diamide (MNXM1560919) + 4 L-glutamine (MNXM37) + 4 ATP (MNXM3) + 4 H2O (WATER) = adenosyl-cobyric acid (MNXM1560920) + 4 H(+) (MNXM1) + 4 ADP (MNXM40333) + 4 L-glutamate (MNXM741173) + 4 phosphate (MNXM9)
Mass and charge balanced.

The same reaction in each source database:
- VMH ADCYRS: 4 Water + 4 ATP + 4 L-glutamine + Adenosyl cobyrinate diamide => 4 h + 4 ADP + 4 hydrogenphosphate + 4 L-glutamate + adenosyl-cobyric acid
